Complex: DNA fragmentation factor complex
Organism: Homo sapiens
Complex Portal accession: CPX-2498
Also called: DFF complex; DFF40 -DFF45 complex; CAD-ICAD complex
Assembly: Heterodimer

Inhibits the catalytic activity of DFFB, a caspase-activated endo-nuclease that cleaves naked and chromosomal DNA during apoptotic cell death. During protein biosynthesis, DFFA acts as a specific chaperone, helping DFFB to adopt a catalytically competent structure. The complex then translocates into the nucleus, a process that requires cooperation of the nuclear localization signals found at the C-termini of these proteins. When apoptotic stimuli activate effector caspases such as caspase-3 (CPX-970), the DFFA is cleaved at residues 117 and 224, resulting in the dissociation of DFFB. Dissociated DFFB dimerizes, and cleaves chromosomal DNA.

Properties: DFFA binds to the dimerization domain of DFFB and prevention of CAD dimerization or disassembly of an existing CAD homodimer may be the major mechanism of DNase inhibition.

Gene Ontology: nucleus (GO:0005634); negative regulation of apoptotic DNA fragmentation (GO:1902511)

Components:
1. DFFA (DNA fragmentation factor subunit alpha, UniProt O00273), 1 copy
2. DFFB (DNA fragmentation factor subunit beta, UniProt O76075), 1 copy

Reactome: R-HSA-211225, R-HSA-211192
PDB structures: 1ibx
hu.MAP: huMAP3_09821.1
Evidence: physical interaction evidence used in manual assertion (ECO:0000353); intact:EBI-27120577
References: PMID 19944011, PMID 22727028